Pathway: CTP biosynthesis via de novo pathway
Organism: Gloeobacter violaceus (strain ATCC 29082 / PCC 7421)

Class: Pyrimidine metabolism

Sub-pathway: UDP from UMP (UMPK route)
Step 1 of 1: Uridylate kinase, gene pyrH (gll2340), UniProt Q7NI44, EC 2.7.4.22
  UMP + ATP = UDP + ADP [RHEA:24400]
  Regulation: Inhibited by UTP.
  Location: Cytoplasm
  Function: Catalyzes the reversible phosphorylation of UMP to UDP.
  Evidence for the pathway: by sequence model

Sub-pathway: CTP from UDP
Step 2 of 2: CTP synthase, gene pyrG (glr1524), UniProt Q7NKF4, EC 6.3.4.2
  UTP + L-glutamine + ATP + H2O = CTP + L-glutamate + ADP + phosphate + 2 H(+) [RHEA:26426]
  L-glutamine + H2O = L-glutamate + NH4(+) [RHEA:15889]
  UTP + NH4(+) + ATP = CTP + ADP + phosphate + 2 H(+) [RHEA:16597]
  Regulation: Allosterically activated by GTP, when glutamine is the substrate; GTP has no effect on the reaction when ammonia is the substrate. The allosteric effector GTP functions by stabilizing the protein conformation that binds the tetrahedral intermediate(s) formed during glutamine hydrolysis. Inhibited by the product CTP, via allosteric rather than competitive inhibition.
  Evidence for the pathway: by sequence model
